RPL29 (ribosomal protein L29)
Signalling relations curated in SPIKE. Organism: Homo sapiens.

- Member of: Ribosomal proteins (family); 60S ribosomal complex (complex)
- Interacts with: RTCA (Y2H) [PMID 17145710]; VHL (Y2H) [PMID 17145710]; PSTPIP1 (Y2H) [PMID 17145710, 17353931]; TIMP2 (Y2H) [PMID 17145710]; CHD3 (IP) [PMID 16169070]; DDX56 (IP) [PMID 17353931]; SYBU (Y2H) [PMID 16169070]; MAGEB2 (Y2H) [PMID 17145710]; EIF1B (Y2H) [PMID 17145710]; HLA-B (Y2H) [PMID 17145710]